Reaction: 4-Methylheptan-3-ol + N,N-dimethyl-4-nitrosoaniline = 4-methylheptan-3-one + 4-(hydroxylamino)-N,N-dimethylaniline
Mass and charge balanced.
Compounds:
- 4-Methylheptan-3-ol (MNXM1099655; sabiorkM:30066), C8H18O, charge 0, SMILES CCCC(C)C(O)CC
- N,N-dimethyl-4-nitrosoaniline (MNXM2697; chebi:59990), C8H10N2O, charge 0, SMILES CN(C)C1=CC=C(N=O)C=C1
- 4-methylheptan-3-one (MNXM1099656; chebi:195232), C8H16O, charge 0, SMILES CCCC(C)C(=O)CC
- 4-(hydroxylamino)-N,N-dimethylaniline (MNXM2616; chebi:59991), C8H12N2O, charge 0, SMILES CN(C)C1=CC=C(NO)C=C1

The same reaction in each source database:
- SABIO-RK: N,N-Dimethyl-4-nitrosoaniline + 4-Methylheptan-3-ol = 4-(Hydroxylamino)-N,N-dimethylaniline + 4-Methylheptan-3-one

Names: alcohol dehydrogenase (nicotinoprotein)
EC numbers: 1.1.99.36 (alcohol dehydrogenase (nicotinoprotein))
Source identifiers: SABIO-RK 14267
MetaNetX MNXR172157
